2,3',4,6-Tetrahydroxybenzophenone (cpd03796) in ModelSEED biochemistry

formula C13H10O5, charge 0, mass 246.0; SMILES O=C(c1cccc(O)c1)c1c(O)cc(O)cc1O; InChIKey QWRYPHZJTWQLFX-UHFFFAOYSA-N

Synonyms: 3,5-dihydroxy-2-(3-hydroxybenzoyl)phenolate

KEGG C06355; MetaCyc 2346-TETRAHYDROXYBENZOPHENONE; ChEBI 77647

Formed in:
- 3 H+ + 3 Malonyl-CoA + 3-Hydroxybenzoyl-CoA => 4 CoA + 3 CO2 + 2,3',4,6-Tetrahydroxybenzophenone (rxn03223, EC 2.3.1.151)
- NADPH + O2 + H+ + 2,4,6-Trihydroxybenzophenone => H2O + NADP + 2,3',4,6-Tetrahydroxybenzophenone (rxn24298)
Consumed in:
- NADPH + O2 + 2,3',4,6-Tetrahydroxybenzophenone => 2 H2O + NADP + Gentisein (rxn24299)
- NADPH + O2 + 2,3',4,6-Tetrahydroxybenzophenone => 2 H2O + NADP + 1,3,5-Trihydroxyxanthone (rxn24300)